1-deoxy-D-xylulose 5-phosphate biosynthesis in Synechococcus sp. (strain CC9605)

Class: Metabolic intermediate biosynthesis

Sub-pathway: 1-deoxy-D-xylulose 5-phosphate from D-glyceraldehyde 3-phosphate and pyruvate
Step 1 of 1: 1-deoxy-D-xylulose-5-phosphate synthase, gene dxs (Syncc9605_1430), UniProt Q3AJP8, EC 2.2.1.7
  D-glyceraldehyde 3-phosphate + pyruvate + H(+) = 1-deoxy-D-xylulose 5-phosphate + CO2 [RHEA:12605]
  Cofactors: Mg(2+), thiamine diphosphate
  Evidence for the pathway: by sequence model
